Text mining of the figure suggests these Homo sapiens genes: IRF3, TRAF3, IRF7, ATG5, ATG12, TBK1, TLR3, TANK, SYK, MYD88, GSK3B, IL10, STAT3, JAK2, IRF9

Caption: Host innate immune responses during ADE. (i) Dengue fever immune complex can enter target cells through FcR to activate negative regulators, dihydroxyacetone kinase (DAK) and autophagy-related 5 autophagy-related 12(Atg5-Atg12), thereby destroying the RIG-I / MDA-5 signaling pathway. Including beta interferon promoter stimulator 1 (IPS-1), inducible I-kappa B predominate kinase (IKKi), tumor necrosis factor receptor-associated factor 3(TRAF-3), and TANK-binding kinase 1 (TBK-I), etc Eventually inhibit type I IFN production. (ii) The expression of TLR-3, -4, -7 and TLR signal molecules was down regulated when the immune complex entered the target cells, resulting in inhibition of NF-κB activity and negative regulation of TLR signal transduction activity. (iii) The binding of leukocyte immunoglobulin like receptor B1 (LILRB1) with DENV virus inhibited the activation of Syk and eliminated the expression of ISG. Activated Syk upregulates IL10 via PI 3K/PKB, CREB signaling pathwayIL-10 stimulates the expression of SOCS3 and inactivates Janus kinase JAK-STAT signal, thus inhibiting the production of proinflammatory cytokines.IL-10 also inhibits the expression of nitric oxide synthase (iNOS) by inhibiting the activities of STAT-1 and IRF-1, thus inhibiting the production of nitric oxide (NO).
Paper: Antibody dependent enhancement: Unavoidable problems in vaccine development. Lele Xu, et al. Adv Immunol. 2021;151:99-133. PMC8438590, F1
Pathway figure: Antibody dependent enhancement: Unavoidable problems in vaccine development
